Relations of Homo sapiens HNRNPA1 in PhosphoSitePlus, through Pathway Commons

HNRNPA1 has its phosphorylation controlled by AKT1 [PMID 8451194, 18562319, 21406692, 21454539, 21983960, 22115753 and 4 more]; CSNK2A1 [PMID 8451194, 18562319, 21406692, 21454539, 21983960, 22115753 and 4 more]; MKNK1 [PMID 16111636, 18212344, 19413330, 19664995, 19690332, 20164059 and 10 more]; RPS6KB2 [PMID 16674116, 17081983, 17287340, 17446864, 17924679, 18187866 and 57 more].